MNXR151207: 2,3-dihydroxycinnamate 1,2-dioxygenase

Reaction: caffeic acid (MNXM1370996) + O2 (MNXM735438) = 2-hydroxy-6-oxonona-2,4,7-trienedioic acid (MNXM726882)
Mass and charge balanced.
EC numbers: 1.13.11.16 (3-carboxyethylcatechol 2,3-dioxygenase)

The same reaction in each source database:
- BiGG DHCINDO (2,3-dihydroxycinnamate 1,2-dioxygenase): H+ + 2-hydroxy-6-ketononatrienedioate = 2,3-dihydroxicinnamic acid + O2 O2
- BiGG DHCINDO_1 (2,3-dihydroxycinnamate 1,2-dioxygenase): 2-hydroxy-6-ketononatrienedioate = 2,3-dihydroxicinnamic acid + O2 O2
- VMH DHCINDO: O2 + 2,3-dihydroxicinnamic acid => h + 2-hydroxy-6-ketononatrienedioate
